Carbohydrate metabolism in Phocaeicola vulgatus (strain ATCC 8482 / DSM 1447 / JCM 5826 / CCUG 4940 / NBRC 14291 / NCTC 11154) (Bacteroides vulgatus)

Class: Carbohydrate metabolism

Member: Apulose-4-phosphate transketolase subunit A, gene aptA (BVU_0359), UniProt A6KXB4, EC 2.2.1.13
  apulose 4-phosphate + D-glyceraldehyde 3-phosphate = D-xylulose 5-phosphate + dihydroxyacetone phosphate [RHEA:57024] PMID:29867142
  Cofactors: thiamine diphosphate
  Function: Involved in catabolism of D-apiose. Catalyzes the transfer of the glycolaldehyde group from apulose-4-phosphate to D-glyceraldehyde 3-phosphate, generating dihydroxyacetone phosphate and D-xylulose-5-phosphate.
  Evidence for the pathway: experimental (PMID:29867142)
Member: Apulose-4-phosphate transketolase subunit B, gene aptB (BVU_0358), UniProt A6KXB3, EC 2.2.1.13
  apulose 4-phosphate + D-glyceraldehyde 3-phosphate = D-xylulose 5-phosphate + dihydroxyacetone phosphate [RHEA:57024] PMID:29867142
  Cofactors: thiamine diphosphate
  Evidence for the pathway: experimental (PMID:29867142)
